SLC25A18: pathway-derived functional interactions
Reactome functional interaction network. Organism: Homo sapiens.

- SLC25A18 is acted on by [activation] GUCA1A.